Organism: Homo sapiens
Source: CollecTRI
Content: signed transcription factor to target gene interactions collected from curated and text-mined resources

Activated targets (4):
- SPHK1 (sphingosine kinase 1): TRRUST; PMID 16516161
- SOD2 (superoxide dismutase 2): SIGNOR; PMID 22493435
- SOD1 (superoxide dismutase 1): SIGNOR; PMID 22493435
- CAT (catalase): SIGNOR; PMID 22493435

Repressed targets (3):
- CCND1 (cyclin D1): TRRUST; PMID 15870875, 16849553
- HRAS (HRas proto-oncogene, GTPase): TRRUST; PMID 20197462
- KLK3 (kallikrein related peptidase 3): SIGNOR, TRRUST; PMID 21172304

Transcription factor: BTG2 (BTG anti-proliferation factor 2)
